Organism: Clostridium botulinum (strain Okra / Type B1)

Member: Formate--tetrahydrofolate ligase, gene fhs (CLD_0967), UniProt B1IGY1, EC 6.3.4.3
  (6S)-5,6,7,8-tetrahydrofolate + formate + ATP = (6R)-10-formyltetrahydrofolate + ADP + phosphate [RHEA:20221]
  Evidence for the pathway: by sequence model
Member: Bifunctional protein FolD, gene folD (CLD_3397), UniProt B1IIW9, EC 1.5.1.5, 3.5.4.9
  (6R)-5,10-methylene-5,6,7,8-tetrahydrofolate + NADP(+) = (6R)-5,10-methenyltetrahydrofolate + NADPH [RHEA:22812]
  (6R)-5,10-methenyltetrahydrofolate + H2O = (6R)-10-formyltetrahydrofolate + H(+) [RHEA:23700]
  Function: Catalyzes the oxidation of 5,10-methylenetetrahydrofolate to 5,10-methenyltetrahydrofolate and then the hydrolysis of 5,10-methenyltetrahydrofolate to 10-formyltetrahydrofolate.
  Evidence for the pathway: by sequence model
Member: Serine hydroxymethyltransferase, gene glyA (CLD_1970), UniProt B1IJJ8, EC 2.1.2.1
  (6R)-5,10-methylene-5,6,7,8-tetrahydrofolate + glycine + H2O = (6S)-5,6,7,8-tetrahydrofolate + L-serine [RHEA:15481]
  Cofactors: pyridoxal 5'-phosphate
  Location: Cytoplasm
  Function: Catalyzes the reversible interconversion of serine and glycine with tetrahydrofolate (THF) serving as the one-carbon carrier. This reaction serves as the major source of one-carbon groups required for the biosynthesis of purines, thymidylate, methionine, and other important biomolecules. Also exhibits THF-independent aldolase activity toward beta-hydroxyamino acids, producing glycine and aldehydes, via a retro-aldol mechanism.
  Evidence for the pathway: by sequence model

Pathway: tetrahydrofolate interconversion (one-carbon metabolism) in Clostridium botulinum (strain Okra / Type B1).
